Organism: Homo sapiens

Regulation collected from pathway and interaction resources:
1. USF1 (Upstream stimulatory factor 1) induces transcription of [this gene product] [TransmiR; PMID 27693430]

Target: hsa-miR-483-3p
Identifier: MIMAT0002173